MNXR150422: S-adenosyl-L-methionine:(R)-reticuline 7-O-methyltransferase

Reaction: S-adenosyl-L-homocysteine + H(+) + laudanine(1+) = S-adenosyl-L-methionine + (R)-reticuline
Mass and charge balanced.
EC numbers: 2.1.1.291 ((R,S)-reticuline 7-O-methyltransferase)

The same reaction in each source database:
- KEGG R08788 (S-adenosyl-L-methionine:(R)-reticuline 7-O-methyltransferase): (R)-Reticuline + S-Adenosyl-L-methionine <=> Laudanine + S-Adenosyl-L-homocysteine
